Amoxapine
Mus musculus, Comparative Toxicogenomics Database, MeSH D000657

Amoxapine binds to protein:
- Drd1, Drd2 (PMID 11180191)

Interactions in context:
- Amoxapine results in decreased activity of [KCNJ3 mRNA co-treated with KCNJ5 mRNA] (PMID 22164246)
- Amoxapine results in decreased activity of [KCNJ3 mRNA co-treated with KCNJ6 mRNA] (PMID 22164246)

Effects on cell and tissue processes:
- Amoxapine inhibits the reaction [Vitamin A results in increased positive regulation of retinoic acid receptor signaling pathway], in Embryo, Mammalian, Fibroblasts, Cell Line (PMID 26820057)
